Curated chemical-gene interactions, Comparative Toxicogenomics Database
Organism: Rattus norvegicus

The compound results in decreased activity of protein:
- Txnrd2 (PMID 15458826)

Compound: triethyl phosphine gold (MeSH C016797)
